Curated chemical-gene interactions, Comparative Toxicogenomics Database (part 17 of 18)
Organism: Homo sapiens

- the compound results in decreased cellular metabolic process, in Liver, Cell Line, Spheroids, Cellular (PMID 36941454)
- [bisphenol A co-treated with 2,4,5,2',4',5'-hexachlorobiphenyl co-treated with the compound co-treated with perfluorooctane sulfonic acid] results in decreased cellular metabolic process, in Granulosa Cells, Cell Line (PMID 34929288)
- [CYP1A1 protein co-treated with Aflatoxin B1 co-treated with the compound] results in decreased cellular metabolic process, in Bronchi, Epithelial Cells, Cell Line, Transformed (PMID 38382706)
- [CYP1A1 protein co-treated with the compound] results in decreased cellular metabolic process, in Bronchi, Epithelial Cells, Cell Line, Transformed (PMID 38382706)
- 1-aminobenzotriazole inhibits the reaction [beta-apo-8'-carotenal promotes the reaction [the compound results in increased cellular response to DNA damage stimulus]], in Lung, Cell Line, Tumor (PMID 16970932)
- 1-aminobenzotriazole inhibits the reaction [beta Carotene affects the reaction [the compound results in increased cellular response to DNA damage stimulus]], in Lung, Cell Line, Tumor (PMID 16970932)
- 2-methyl-2H-pyrazole-3-carboxylic acid (2-methyl-4-o-tolylazophenyl)amide inhibits the reaction [[the compound results in increased abundance of benzo(a)pyrene 7,8-diol-9,10-epoxide-N2-deoxyguanosine] which results in increased cellular response to DNA damage stimulus], in Lung, Cell Line, Transformed (PMID 29545172)
- 2-methyl-2H-pyrazole-3-carboxylic acid (2-methyl-4-o-tolylazophenyl)amide inhibits the reaction [the compound results in increased cellular response to DNA damage stimulus], in Lung, Cell Line, Transformed (PMID 29545172)
- 2-morpholin-4-yl-6-thianthren-1-yl-pyran-4-one inhibits the reaction [the compound results in increased cellular response to DNA damage stimulus], in T-Lymphocytes (PMID 28461126)
- alpha-naphthoflavone inhibits the reaction [[the compound results in increased abundance of benzo(a)pyrene 7,8-diol-9,10-epoxide-N2-deoxyguanosine] which results in increased cellular response to DNA damage stimulus], in Lung, Cell Line, Transformed (PMID 29545172)
- alpha-naphthoflavone inhibits the reaction [the compound results in increased cellular response to DNA damage stimulus], in T-Lymphocytes (PMID 28461126)
- alpha-naphthoflavone inhibits the reaction [the compound results in increased cellular response to DNA damage stimulus], in Lung, Cell Line, Transformed (PMID 29545172)
- ARNT protein affects the reaction [the compound results in increased cellular response to DNA damage stimulus], in Hep G2 Cells (PMID 28882572)
- [the compound results in increased abundance of benzo(a)pyrene 7,8-diol-9,10-epoxide-N2-deoxyguanosine] which results in increased cellular response to DNA damage stimulus, in Lung, Cell Line, Transformed (PMID 29545172)
- the compound results in increased cellular response to DNA damage stimulus, in Bronchi, Epithelial Cells, Cell Line (PMID 23333640)
- the compound results in increased cellular response to DNA damage stimulus, in Lung, Epithelial Cells, Cell Line, Tumor (PMID 16242274)
- the compound results in increased cellular response to DNA damage stimulus, in Caco-2 Cells (PMID 26856715)
- the compound results in increased cellular response to DNA damage stimulus, in Hep G2 Cells (PMID 10693172, 28428138, 28882572)
- the compound results in increased cellular response to DNA damage stimulus, in Lung, Cell Line, Tumor (PMID 16970932)
- the compound results in increased cellular response to DNA damage stimulus, in Liver, Cell Line, Tumor (PMID 29218508, 33249052)
- the compound results in increased cellular response to DNA damage stimulus, in T-Lymphocytes (PMID 28461126)
- the compound results in increased cellular response to DNA damage stimulus, in Hepatocytes, Cell Line, Tumor (PMID 29218508)
- the compound results in increased cellular response to DNA damage stimulus, in Liver, Cells (PMID 29549414)
- the compound results in increased cellular response to DNA damage stimulus, in Hep G2 Cells, Spheroids, Cellular (PMID 31542801)
- the compound results in increased cellular response to DNA damage stimulus, in Lung, Epithelial Cells, Cell Line (PMID 33393179)
- the compound results in increased cellular response to DNA damage stimulus, in HT29 Cells (PMID 33411230)
- the compound results in increased cellular response to DNA damage stimulus, in Bronchi, Epithelial Cells, Cell Line, Transformed (PMID 32062438)
- the compound results in increased cellular response to DNA damage stimulus, in Hepatocytes, Cell Line, Transformed, Spheroids, Cellular (PMID 34762139)
- [the compound results in increased cellular response to DNA damage stimulus] which results in increased abundance of benzo(a)pyrene-7,8-dihydrodiol-9,10-epoxide-DNA, in Lung, Epithelial Cells, Cell Line (PMID 33393179)
- [the compound results in increased cellular response to DNA damage stimulus] which results in increased abundance of benzo(a)pyrene-DNA adduct, in HT29 Cells (PMID 33411230)
- [the compound results in increased cellular response to DNA damage stimulus] which results in increased abundance of benzo(a)pyrene-DNA adduct, in Bronchi, Epithelial Cells, Cell Line, Transformed (PMID 32062438)
- beta-apo-8'-carotenal promotes the reaction [the compound results in increased cellular response to DNA damage stimulus], in Lung, Cell Line, Tumor (PMID 16970932)
- beta Carotene affects the reaction [the compound results in increased cellular response to DNA damage stimulus], in Lung, Cell Line, Tumor (PMID 16970932)
- indolo(3,2-b)carbazole inhibits the reaction [the compound results in increased cellular response to DNA damage stimulus], in Caco-2 Cells (PMID 26856715)
- NR1I2 protein affects the reaction [the compound results in increased cellular response to DNA damage stimulus], in Hep G2 Cells (PMID 28428138)
- pinocembrin inhibits the reaction [[the compound results in increased cellular response to DNA damage stimulus] which results in increased abundance of benzo(a)pyrene-7,8-dihydrodiol-9,10-epoxide-DNA], in Lung, Epithelial Cells, Cell Line (PMID 33393179)
- Quercetin inhibits the reaction [the compound results in increased cellular response to DNA damage stimulus], in Hep G2 Cells (PMID 10693172)
- Quercetin inhibits the reaction [beta-apo-8'-carotenal promotes the reaction [the compound results in increased cellular response to DNA damage stimulus]], in Lung, Cell Line, Tumor (PMID 16970932)
- Quercetin inhibits the reaction [beta Carotene affects the reaction [the compound results in increased cellular response to DNA damage stimulus]], in Lung, Cell Line, Tumor (PMID 16970932)
- Rifampin promotes the reaction [the compound results in increased cellular response to DNA damage stimulus], in Hep G2 Cells (PMID 28428138)
- TP53 protein affects the reaction [the compound results in increased cellular response to DNA damage stimulus], in Hep G2 Cells (PMID 28882572)
- TP63 protein affects the reaction [the compound results in increased cellular response to DNA damage stimulus], in Hep G2 Cells (PMID 28882572)
- U 0126 inhibits the reaction [[the compound results in increased abundance of benzo(a)pyrene 7,8-diol-9,10-epoxide-N2-deoxyguanosine] which results in increased cellular response to DNA damage stimulus], in Lung, Cell Line, Transformed (PMID 29545172)
- [Aphidicolin results in increased cellular response to toxic substance] which results in increased susceptibility to the compound, in Keratinocytes (PMID 29502735)
- [Aphidicolin results in increased cellular response to toxic substance] which results in increased susceptibility to the compound, in Fibroblasts (PMID 29502735)
- the compound inhibits the reaction [Estradiol inhibits the reaction [[Oleic Acid affects cholesterol metabolic process] which results in increased abundance of Cholesterol]], in Hep G2 Cells (PMID 31730885)
- [CYP1A1 protein results in increased susceptibility to the compound] which results in increased chromosome segregation, in Lung, Fibroblasts, Cell Line (PMID 27913846)
- [CYP1B1 protein results in increased susceptibility to the compound] which results in increased chromosome segregation, in Lung, Fibroblasts, Cell Line (PMID 27913846)
- the compound results in decreased developmental growth involved in morphogenesis, in Embryoid Bodies (PMID 30659931)
- [Aflatoxin B1 co-treated with the compound] promotes the reaction [[CYP1A1 protein results in increased DNA catabolic process, endonucleolytic] which results in increased abundance of 8-Hydroxy-2'-Deoxyguanosine], in Bronchi, Epithelial Cells, Cell Line, Transformed, Intracellular Space (PMID 38382706)
- alizarin inhibits the reaction [the compound results in increased DNA catabolic process, endonucleolytic], in Lung, Epithelial Cells, Cell Line (PMID 37515497)
- alizarin inhibits the reaction [[the compound results in increased DNA catabolic process, endonucleolytic] which results in increased expression of H2AX protein], in Lung, Epithelial Cells, Cell Line (PMID 37515497)
- alvocidib inhibits the reaction [the compound results in increased DNA catabolic process, endonucleolytic], in Lung, Epithelial Cells, Cell Line (PMID 37515497)
- alvocidib inhibits the reaction [[the compound results in increased DNA catabolic process, endonucleolytic] which results in increased expression of H2AX protein], in Lung, Epithelial Cells, Cell Line (PMID 37515497)
- the compound promotes the reaction [[CYP1A1 protein results in increased DNA catabolic process, endonucleolytic] which results in increased abundance of 8-Hydroxy-2'-Deoxyguanosine], in Bronchi, Epithelial Cells, Cell Line, Transformed, Intracellular Space (PMID 38382706)
- the compound results in increased DNA catabolic process, endonucleolytic, in A549 Cells (PMID 37390851)
- the compound results in increased DNA catabolic process, endonucleolytic, in Lung, Epithelial Cells, Cell Line (PMID 37515497)
- [the compound results in increased DNA catabolic process, endonucleolytic] which results in increased expression of H2AX protein, in Lung, Epithelial Cells, Cell Line (PMID 37515497)
- CYP1A1 protein affects the reaction [the compound results in increased DNA catabolic process, endonucleolytic], in Lung, Epithelial Cells, Cell Line (PMID 37515497)
- CYP1A1 protein affects the reaction [[the compound results in increased DNA catabolic process, endonucleolytic] which results in increased expression of H2AX protein], in Lung, Epithelial Cells, Cell Line (PMID 37515497)
- CYP1A1 protein inhibits the reaction [wogonin inhibits the reaction [the compound results in increased DNA catabolic process, endonucleolytic]], in Lung, Epithelial Cells (PMID 37515497)
- THZ1 compound inhibits the reaction [the compound results in increased DNA catabolic process, endonucleolytic], in Lung, Epithelial Cells, Cell Line (PMID 37515497)
- THZ1 compound inhibits the reaction [[the compound results in increased DNA catabolic process, endonucleolytic] which results in increased expression of H2AX protein], in Lung, Epithelial Cells, Cell Line (PMID 37515497)
- wogonin inhibits the reaction [the compound results in increased DNA catabolic process, endonucleolytic], in Lung, Epithelial Cells, Cell Line (PMID 37515497)
- wogonin inhibits the reaction [[the compound results in increased DNA catabolic process, endonucleolytic] which results in increased expression of H2AX protein], in Lung, Epithelial Cells, Cell Line (PMID 37515497)
- the compound results in increased DNA double-strand break processing, in Hep G2 Cells (PMID 36399157)
- Butyric Acid promotes the reaction [the compound results in increased DNA double-strand break processing], in Hep G2 Cells (PMID 36399157)
- the compound results in increased DNA metabolic process, in Breast, Epithelial Cells, Cells, Cultured (PMID 25781201)
- [the compound results in increased DNA metabolic process] which results in increased abundance of 8-Hydroxy-2'-Deoxyguanosine, in Breast, Epithelial Cells, Cells, Cultured (PMID 25781201)
- the compound affects DNA methylation, in HCT116 Cells (PMID 35151814)
- the compound affects DNA methylation, in Leukocytes, Mononuclear, Cells, Cultured (PMID 35151814)
- [the compound affects DNA methylation] which results in increased methylation of APC promoter, in HCT116 Cells (PMID 35151814)
- [the compound affects DNA methylation] which results in increased methylation of MSH2 promoter, in Leukocytes, Mononuclear, Cells, Cultured (PMID 35151814)
- [the compound affects DNA methylation] which results in increased methylation of PTGS2 promoter, in Leukocytes, Mononuclear, Cells, Cultured (PMID 35151814)
- Ascorbic Acid inhibits the reaction [the compound affects DNA methylation on cytosine within a CG sequence], in Lung, Epithelial Cells, Cell Line (PMID 27901495)
- the compound affects DNA methylation on cytosine within a CG sequence, in Lung, Epithelial Cells, Cell Line (PMID 27901495)
- [the compound affects DNA methylation on cytosine within a CG sequence] which results in decreased abundance of 5-Methylcytosine, in Lung, Epithelial Cells, Cell Line (PMID 27901495)
- [the compound affects DNA methylation on cytosine within a CG sequence] which results in increased abundance of 5-hydroxymethylcytosine, in Lung, Epithelial Cells, Cell Line (PMID 27901495)
- Vitamin B 6 inhibits the reaction [the compound affects DNA methylation on cytosine within a CG sequence], in Lung, Epithelial Cells, Cell Line (PMID 27901495)
- the compound results in increased DNA modification, in Hep G2 Cells (PMID 26238291)
- the compound results in increased DNA modification, in A549 Cells (PMID 28457874)
- [the compound results in increased DNA modification] which results in increased abundance of 8-Hydroxy-2'-Deoxyguanosine, in A549 Cells (PMID 28457874)
- the compound results in decreased DNA replication, in T-Lymphocytes (PMID 28461126)
- the compound inhibits the reaction [[ETV2 protein co-treated with GATA2 protein] results in increased endothelial to hematopoietic transition], in Pluripotent Stem Cells (PMID 31404653)
- [the compound inhibits the reaction [[ETV2 protein co-treated with GATA2 protein] results in increased endothelial to hematopoietic transition]] which results in decreased expression of CD34 mRNA, in Pluripotent Stem Cells (PMID 31404653)
- [the compound inhibits the reaction [[ETV2 protein co-treated with GATA2 protein] results in increased endothelial to hematopoietic transition]] which results in decreased expression of CEBPA mRNA, in Pluripotent Stem Cells (PMID 31404653)
- [the compound inhibits the reaction [[ETV2 protein co-treated with GATA2 protein] results in increased endothelial to hematopoietic transition]] which results in decreased expression of GATA1 mRNA, in Pluripotent Stem Cells (PMID 31404653)
- [the compound inhibits the reaction [[ETV2 protein co-treated with GATA2 protein] results in increased endothelial to hematopoietic transition]] which results in decreased expression of GYPA mRNA, in Pluripotent Stem Cells (PMID 31404653)
- [the compound inhibits the reaction [[ETV2 protein co-treated with GATA2 protein] results in increased endothelial to hematopoietic transition]] which results in decreased expression of HBE1 mRNA, in Pluripotent Stem Cells (PMID 31404653)
- [the compound inhibits the reaction [[ETV2 protein co-treated with GATA2 protein] results in increased endothelial to hematopoietic transition]] which results in decreased expression of HBE2 mRNA, in Pluripotent Stem Cells (PMID 31404653)
- [the compound inhibits the reaction [[ETV2 protein co-treated with GATA2 protein] results in increased endothelial to hematopoietic transition]] which results in decreased expression of KLF1 mRNA, in Pluripotent Stem Cells (PMID 31404653)
- [the compound inhibits the reaction [[ETV2 protein co-treated with GATA2 protein] results in increased endothelial to hematopoietic transition]] which results in decreased expression of NFE2 mRNA, in Pluripotent Stem Cells (PMID 31404653)
- [the compound inhibits the reaction [[ETV2 protein co-treated with GATA2 protein] results in increased endothelial to hematopoietic transition]] which results in increased expression of ACTA1 mRNA, in Pluripotent Stem Cells (PMID 31404653)
- [the compound inhibits the reaction [[ETV2 protein co-treated with GATA2 protein] results in increased endothelial to hematopoietic transition]] which results in increased expression of ACTA2 mRNA, in Pluripotent Stem Cells (PMID 31404653)
- [the compound inhibits the reaction [[ETV2 protein co-treated with GATA2 protein] results in increased endothelial to hematopoietic transition]] which results in increased expression of CLDN5 mRNA, in Pluripotent Stem Cells (PMID 31404653)
- [the compound inhibits the reaction [[ETV2 protein co-treated with GATA2 protein] results in increased endothelial to hematopoietic transition]] which results in increased expression of ESAM mRNA, in Pluripotent Stem Cells (PMID 31404653)
- [the compound inhibits the reaction [[ETV2 protein co-treated with GATA2 protein] results in increased endothelial to hematopoietic transition]] which results in increased expression of FLI1 mRNA, in Pluripotent Stem Cells (PMID 31404653)
- [the compound inhibits the reaction [[ETV2 protein co-treated with GATA2 protein] results in increased endothelial to hematopoietic transition]] which results in increased expression of KDR mRNA, in Pluripotent Stem Cells (PMID 31404653)
- [the compound inhibits the reaction [[ETV2 protein co-treated with GATA2 protein] results in increased endothelial to hematopoietic transition]] which results in increased expression of PECAM1 mRNA, in Pluripotent Stem Cells (PMID 31404653)
- [the compound inhibits the reaction [[ETV2 protein co-treated with GATA2 protein] results in increased endothelial to hematopoietic transition]] which results in increased expression of SERPINE1 mRNA, in Pluripotent Stem Cells (PMID 31404653)
- [the compound inhibits the reaction [[ETV2 protein co-treated with GATA2 protein] results in increased endothelial to hematopoietic transition]] which results in increased expression of TEK mRNA, in Pluripotent Stem Cells (PMID 31404653)
- [the compound inhibits the reaction [[ETV2 protein co-treated with GATA2 protein] results in increased endothelial to hematopoietic transition]] which results in increased expression of TJP1 mRNA, in Pluripotent Stem Cells (PMID 31404653)
- [the compound inhibits the reaction [[ETV2 protein co-treated with GATA2 protein] results in increased endothelial to hematopoietic transition]] which results in increased expression of TJP2 mRNA, in Pluripotent Stem Cells (PMID 31404653)
- [the compound inhibits the reaction [[ETV2 protein co-treated with GATA2 protein] results in increased endothelial to hematopoietic transition]] which results in increased expression of ZEB1 mRNA, in Pluripotent Stem Cells (PMID 31404653)
- the compound results in decreased epithelial structure maintenance, in Bronchi, Epithelial Cells, Cells, Cultured (PMID 31255691)
- [the compound results in decreased epithelial structure maintenance] which results in increased transepithelial transport, in Bronchi, Epithelial Cells, Cells, Cultured (PMID 31255691)
- the compound results in increased epithelial to mesenchymal transition, in A549 Cells (PMID 31778776)
- LINC00673 affects the reaction [the compound results in increased epithelial to mesenchymal transition], in A549 Cells (PMID 31778776)
- the compound results in decreased establishment of mitotic spindle orientation, in Bronchi, Epithelial Cells, Cell Line (PMID 29126329)
- [bisphenol A co-treated with 2,4,5,2',4',5'-hexachlorobiphenyl co-treated with the compound co-treated with perfluorooctane sulfonic acid] affects estrogen metabolic process, in Granulosa Cells, Cell Line (PMID 34929288)
- [[bisphenol A co-treated with 2,4,5,2',4',5'-hexachlorobiphenyl co-treated with the compound co-treated with perfluorooctane sulfonic acid] affects estrogen metabolic process] which results in decreased abundance of Estradiol, in Granulosa Cells, Cell Line (PMID 34929288)
- [Benzene co-treated with the compound co-treated with Arsenic co-treated with Nickel co-treated with Lead co-treated with Cadmium co-treated with Vehicle Emissions] results in increased extracellular vesicle, in Skin, Epidermis (PMID 34044057)
- the compound affects fatty acid metabolic process, in Hep G2 Cells (PMID 31830554)
- [the compound affects fatty acid metabolic process] which results in increased abundance of Fatty Acids, Nonesterified, in Hep G2 Cells (PMID 31830554)
- [the compound affects mitotic cell cycle process] which results in decreased G0 to G1 transition, in Bronchi, Epithelial Cells, Cell Line (PMID 30020114)
- Folic Acid affects the reaction [[the compound affects mitotic cell cycle process] which results in decreased G0 to G1 transition], in Bronchi, Epithelial Cells, Cell Line (PMID 30020114)
- [the compound affects mitotic cell cycle process] which results in decreased G2/M transition of mitotic cell cycle, in Bronchi, Epithelial Cells, Cell Line (PMID 30020114)
- [the compound affects mitotic cell cycle process] which results in increased G2/M transition of mitotic cell cycle, in Lymphocytes, Cell Line, Transformed (PMID 32497684)
- [the compound results in increased negative regulation of mitotic cell cycle] which results in increased G2/M transition of mitotic cell cycle, in Lymphocytes, Cell Line (PMID 32087850)
- Folic Acid affects the reaction [[the compound affects mitotic cell cycle process] which results in decreased G2/M transition of mitotic cell cycle], in Bronchi, Epithelial Cells, Cell Line (PMID 30020114)
- the compound affects gene expression, in Fetal Blood (PMID 28233961)
- [the compound affects glucose homeostasis] which results in increased abundance of Glucose, in Plasma (PMID 37019984)
- [the compound co-treated with Butyric Acid] results in increased glucuronosyltransferase activity, in HCT116 Cells (PMID 30439556)
- [the compound co-treated with Butyric Acid] results in increased glucuronosyltransferase activity, in HT29 Cells (PMID 30439556)
- the compound promotes the reaction [Butyric Acid results in increased glucuronosyltransferase activity], in Caco-2 Cells (PMID 30439556)
- the compound results in increased glucuronosyltransferase activity, in Caco-2 Cells (PMID 30439556)
- Butyric Acid promotes the reaction [the compound results in increased glucuronosyltransferase activity], in Caco-2 Cells (PMID 30439556)
- [the compound co-treated with Buthionine Sulfoximine] results in decreased glutathione biosynthetic process, in Lung, Epithelial Cells, Cell Line, Transformed (PMID 28238931)
- the compound results in decreased glutathione biosynthetic process, in Erythrocytes (PMID 22052664)
- Silymarin inhibits the reaction [the compound results in decreased glutathione biosynthetic process], in Erythrocytes (PMID 22052664)
- the compound results in increased glutathione metabolic process, in Alveolar Epithelial Cells, Cell Line (PMID 29526570)
- [the compound results in increased glutathione metabolic process] which results in decreased abundance of Glutathione, in Alveolar Epithelial Cells, Cell Line (PMID 29526570)
- [Cadmium Chloride co-treated with the compound] affects glutathione metabolic process, in Kidney Tubules, Proximal, Epithelial Cells, Cell Line, Transformed (PMID 25170436)
- [[Cadmium Chloride co-treated with the compound] affects glutathione metabolic process] which results in increased abundance of Glutathione, in Kidney Tubules, Proximal, Epithelial Cells, Cell Line, Transformed (PMID 25170436)
- the compound results in decreased glutathione peroxidase activity, in Erythrocytes (PMID 22052664)
- Silymarin inhibits the reaction [the compound results in decreased glutathione peroxidase activity], in Erythrocytes (PMID 22052664)
- Asbestos, Serpentine promotes the reaction [the compound results in increased glutathione transferase activity], in Lung, Cell Line, Tumor (PMID 12641979)
- the compound results in increased glutathione transferase activity, in Lung, Cell Line, Tumor (PMID 12641979)
- the compound results in increased glutathione transferase activity, in HT29 Cells (PMID 33411230)
- the compound results in increased hematopoietic progenitor cell differentiation, in Blood (PMID 31059917)
- the compound results in increased heme biosynthetic process, in Blood (PMID 31059917)
- the compound affects the reaction [AHR protein affects heterotypic cell-cell adhesion], in Retinal Pigment Epithelium, Cell Line (PMID 31748929)
- the compound promotes the reaction [2-methyl-2H-pyrazole-3-carboxylic acid (2-methyl-4-o-tolylazophenyl)amide results in increased heterotypic cell-cell adhesion], in Retinal Pigment Epithelium, Cell Line (PMID 31748929)
- the compound results in increased histone H2A ubiquitination, in Bronchi, Epithelial Cells, Cell Line, Transformed (PMID 23712474)
- the compound results in decreased histone H3-K27 trimethylation, in Liver, Cell Line (PMID 30157460)
- the compound results in decreased histone H3-K4 dimethylation, in MCF-7 Cells (PMID 26149760)
- [[sodium arsenite results in increased abundance of Arsenic] which co-treated with the compound] results in increased histone H3-K9 dimethylation, in Bronchi, Epithelial Cells, Cell Line, Transformed (PMID 32062438)
- SUV39H1 protein affects the reaction [[[sodium arsenite results in increased abundance of Arsenic] which co-treated with the compound] results in increased histone H3-K9 dimethylation], in Bronchi, Epithelial Cells, Cell Line, Transformed (PMID 32062438)
- the compound affects inflammatory response, in Blood (PMID 31059917)
- [[Coke results in increased abundance of Air Pollutants, Occupational] which results in increased abundance of the compound] which results in decreased learning or memory (PMID 31730894)
- the compound analog results in decreased leukocyte migration, in Monocytes, Cell Line, Tumor (PMID 23539630)
- the compound results in decreased lipid biosynthetic process, in Sebaceous Glands, Cell Line, Transformed (PMID 27544633)
- the compound inhibits the reaction [Estradiol inhibits the reaction [Oleic Acid results in increased lipid droplet formation]], in Hep G2 Cells (PMID 31730885)
- 2-methyl-2H-pyrazole-3-carboxylic acid (2-methyl-4-o-tolylazophenyl)amide inhibits the reaction [the compound results in decreased membrane organization], in Microvessels, Endothelial Cells, Cell Line (PMID 30248327)
- the compound results in decreased membrane organization, in Microvessels, Endothelial Cells, Cell Line (PMID 30248327)
- [the compound co-treated with Cadmium Chloride co-treated with sodium arsenite] results in increased micronucleus organization, in Hep G2 Cells (PMID 29502740)
- [the compound co-treated with Cadmium Chloride] results in increased micronucleus organization, in Hep G2 Cells (PMID 29502740)
- [the compound co-treated with lead acetate co-treated with Cadmium Chloride] results in increased micronucleus organization, in Hep G2 Cells (PMID 29502740)
- [the compound co-treated with lead acetate co-treated with sodium arsenite] results in increased micronucleus organization, in Hep G2 Cells (PMID 29502740)
- [the compound co-treated with sodium arsenite] results in increased micronucleus organization, in Hep G2 Cells (PMID 29502740)
- the compound metabolite results in increased micronucleus organization, in Lymphocytes, Cell Line (PMID 31051210, 32087850)
- the compound results in increased micronucleus organization, in Hep G2 Cells (PMID 29502740)
- the compound results in increased micronucleus organization, in MCF-7 Cells (PMID 31515600)
- the compound results in increased micronucleus organization, in Mammary Glands, Human, Cell Line, Tumor (PMID 31515600)
- the compound results in increased micronucleus organization, in Lymphocytes, Cell Line, Transformed (PMID 32497684)
- the compound results in increased micronucleus organization, in HCT116 Cells (PMID 33961948)
- the compound results in increased micronucleus organization, in Hepatocytes, Cell Line, Transformed, Spheroids, Cellular (PMID 34762139)
- [CYP1A1 protein results in increased metabolism of the compound] which results in increased micronucleus organization, in Precursor Cells, B-Lymphoid, Cell Line, Transformed, Cell Nucleus (PMID 35882637)
- [CYP1A1 protein results in increased susceptibility to the compound] which results in increased micronucleus organization, in Lung, Cell Line, Transformed (PMID 31733235)
- [CYP1B1 protein results in increased susceptibility to the compound] which results in increased micronucleus organization, in Lung, Cell Line, Transformed (PMID 31733235)

Compound: Benzo(a)pyrene (MeSH D001564)
